# C1b-C2b:*-*:C1c+C8y-C2b+C8y; C1c-C2b:O1a-*:C1b+C6a-C2b+C6a
KEGG reaction class RC02347 (atom-type changes at the reaction centre, the different atoms and the matched atoms)

Substrate-product pairs
* 4-Coumarate / (R)-3-(4-Hydroxyphenyl)lactate

Reactions
* (R)-3-(4-Hydroxyphenyl)lactate <=> 4-Coumarate + H2O (R08766)

Pathways
* Ubiquinone and other terpenoid-quinone biosynthesis (rn00130)
* Biosynthesis of secondary metabolites (rn01110)
